One subsystem of Bordbar2011_HumanErythrocyte_MetabolicNetwork (BioModels MODEL1106080000), a genome-scale metabolic model of Homo sapiens: 7 reactions and 3 genes.

1. UDPglucuronate uridine-diphosphohydrolase, EC 2.4.1.17, 3.2.1
   H2O + UDP-D-glucuronate -> D-Glucuronate + H+ + UDP  (cytoplasm)

2. gulonate dehydrogenase, EC 1.1.1.19, 1.1.1.2
   D-Glucuronate + H+ + NADPH <-> L-Gulonate + NADP+  (cytoplasm)

3. L-gulonate 3-dehydrogenase, EC 1.1.1.45
   L-Gulonate + NAD+ <-> 3-Dehydro-L-gulonate + H+ + NADH  (cytoplasm)
   Genes: Cryl1.

4. dehydro-L-gulonate decarboxylase, EC 4.1.1.34
   3-Dehydro-L-gulonate + H+ <-> CO2 + L-Xylulose  (cytoplasm)

5. xylulose reductase, EC 1.1.1.10
   H+ + NADPH + L-Xylulose <-> NADP+ + Xylitol  (cytoplasm)
   Genes: Dcxr.1

6. xylitol dehydrogenase (D-xyulose-forming)
   NAD+ + Xylitol <-> H+ + NADH + D-Xylulose  (cytoplasm)

7. xylulokinase, EC 2.7.1.17
   ATP + D-Xylulose -> ADP + H+ + D-Xylulose 5-phosphate  (cytoplasm)
   Genes: Xylb.1

Subsystem: Pentose and Glucuronate Interconversions